EC 2.7.11.25: mitogen-activated protein kinase kinase kinase (BRENDA) (part 1 of 6)

Protein in Homo sapiens: MAP3K6 (O95382) [Wang 1998, Takeda 2007]; studied in [Zhou 2003, Jia 2005, Takeda 2003, Takahashi 2003, Samanta 2004, Xu 2004, Robitaille 2005, Fritz 2006, Du 2003, Takekawa 2005, Hu 2007, Faour 2006, Bettinger 2007, Chen 2006, Oida 2007, Shi 2006, Cuevas 2007, Symons 2006, Tan 2015, Aramini 2015]; KSR2 (Q6VAB6) (MEKK3 isozyme 1) [Channavajhala 2005]; gene BRAF [Calipel 2003]; MAP3K3 (Q99759) [Sun 2010, Wang 2015]; MAP3K1 (Q13233) [Schichl 2011]; MAP3K21 (Q5TCX8) [Kim 2016]
Reaction and mechanism in Homo sapiens: ATP + a [protein]-(L-serine/L-threonine) = ADP + a [protein]-(L-serine/L-threonine) phosphate (mechanism of ASK1) [Takeda 2003]; ATP + a [protein]-(L-serine/L-threonine) = ADP + a [protein]-(L-serine/L-threonine) phosphate (Lys391 is the catalytic residue) [Fritz 2006]; ATP + a [protein]-(L-serine/L-threonine) = ADP + a [protein]-(L-serine/L-threonine) phosphate (structure-function relationship of MAPKKKs and MAPKKs, K1371 is the catalytic residue of MTK1, MTK1, TAK1, and MEKK1 also possess lysine as catalytic residues) [Takekawa 2005]
Natural substrates and products in Homo sapiens: ATP + ERK -> ADP + phosphorylated ERK (i.e. extracellular signal-regulated kinase) [Zhou 2003]; ATP + JNK -> ADP + phosphorylated JNK (i.e. Jun amino terminal kinase) [Zhou 2003]; regulation, overview, Ras and mitogen-activated protein kinase kinase kinase-1 coregulate activator protein-1- and nuclear factor-kappaB-mediated gene expression in airway epithelial cells, the enzyme is involved in activation of the signaling cascades via activator protein AP-1 and NF-kappaB [Zhou 2003]; ATP + MEK -> ADP + phosphorylated MEK [Jia 2005]; COT is a proto-oncogene, the enzyme is essential for the lipopolysaccharide activation of the ERK MAPK cascade in macrophages [Jia 2005]; ATP + MEK1 -> ADP + phosphorylated MEK1 (activation by MEKK3 of MAPK signaling pathways) [Channavajhala 2005]; ATP + MEK2 -> ADP + phosphorylated MEK2 (activation by MEKK3 of MAPK signaling pathways) [Channavajhala 2005]; ATP + MKK6 -> ADP + phosphorylated MKK6 (activation by MEKK3 of MAPK signaling pathways) [Channavajhala 2005]; ATP + MKK7 -> ADP + phosphorylated MKK7 (activation by MEKK3 of MAPK signaling pathways) [Channavajhala 2005]; Cot plays an important role in inflammation and oncogenesis, MEKK3 mediates the activation of JNK and ERK in the MAP kinase pathway and of the NF-kappaB pathway and mediates the interleukin-8 production, MEKK3 and Cot are negatively regulated by hKSR-2 [Channavajhala 2005]; ATP + MKK3 -> ADP + phosphorylated MKK3 (activation of the p38 MAP kinase signaling pathway leading to apoptosis) [Takeda 2003]; ATP + MKK4 -> ADP + phosphorylated MKK4 (activation of the Jun N-terminal kinase, JNK, pathway leading to apoptosis) [Takeda 2003]; ATP + MKK6 -> ADP + phosphorylated MKK6 (activation of the p38 MAP kinase signaling pathway leading to apoptosis) [Takeda 2003]; ATP + MKK7 -> ADP + phosphorylated MKK7 (activation of the Jun N-terminal kinase, JNK, signaling pathway leading to apoptosis) [Takeda 2003]; activation mechanism of ASK1, overview, ASK1 is involved in oxidative stress-induced cell death and adaptation processes to various stresses, the enzyme is required for induction of apoptosis by e.g. Fas or TNF-alpha, or by the endoplasmic reticulum, mechanism, ASK1 plays an important role in neuropathological alterations in polyQ diseases [Takeda 2003]; ATP + MKK3 -> ADP + phosphorylated MKK3 (activation of the p38 MAP kinase signaling pathway) [Takahashi 2003]; ATP + MKK6 -> ADP + phosphorylated MKK6 (activation of the p38 MAP kinase signaling pathway) [Takahashi 2003]
Natural substrates and products in Homo sapiens: MLTKalpha activates the p38gamma MAPK-dependent signaling pathway, which is regulated by the serine/threonine kinase PKNalpha [Takahashi 2003]; the natural enzyme mutant V599E induces cell transformation in NIH3T3 cells, the B-Raf/MEK/ERK pathway regulates cell cycle proteins, overview [Calipel 2003]; MEKK3 is involved in activation of NF-kappaB and increased expression of cell survival factors which confers resistance to apoptosis [Samanta 2004]; ATP + ERK5 -> ADP + phosphorylated ERK5 (substrate of MEKK2 and MEKK3, activation of the ERK-dependent signaling pathway) [Xu 2004]; DLK acts as a key regulator of keratinocyte terminal differentiation, and is involved in activation of the JNK signaling pathway, DLK activity is required for transglutaminase activation and induction of keratinocyte cornification [Robitaille 2005]; ATP + MKK6 -> ADP + phosphorylated MKK6 [Fritz 2006]; MEKK3 is involved in activation of MAPKs e.g. p38 and JNK [Fritz 2006]; ATP + ERK -> ADP + phosphorylated ERK (PI3K/PKC/Raf-1-independent activation of the MEK/ERK signaling pathway) [Du 2003]; ATP + MEK -> ADP + phosphorylated MEK (PI3K/PKC/Raf-1-independent activation of the MEK/ERK signaling pathway) [Du 2003]; alterations of the intracellular milieu induced by methylglyoxal through a MEKK1-mediated and PI3K/PKC/Raf-1-independent pathway results in the modification of cell response to IGF-I for the cyclin-dependent kinase inhibitor p21_Waf1/Cip1-mediated growth arrest, which may be one of the crucial mechanisms for methylglyoxal to promote the development of chronic clinical complications in diabetes in humans [Du 2003]; ATP + MKK6 -> ADP + phosphorylated MKK6 (substrate of stress-activated MAPKKKs ASK1 and MTK1) [Takekawa 2005]; the MAPKKKs are part of the MAPK signaling cascade, several structurally diverse MAPKKK families exist, overview [Takekawa 2005]; ATP + a protein -> ADP + a phosphoprotein [Sun 2010]; ATP + tristetraprolin -> ADP + phosphorylated tristetraprolin [Schichl 2011]; ATP + IKKalpha -> ADP + phospho-IKKalpha [Kim 2016]; ATP + Mek1 -> ADP + phospho-Mek1 (activation) [Aramini 2015]; ATP + MEK2 -> ADP + phospho-MEK2 (activation) [Aramini 2015]
Substrates and products in Homo sapiens: no phosphorylation/activation of IkappaB kinase [Zhou 2003]; ATP + MEK -> ADP + phosphorylated MEK (substrate is a MAPKK, usage of inactivated GST-tagged mutant MEK) [Jia 2005]; ATP + MEK1 -> ADP + phosphorylated MEK1 (substrate is a MAPKK) [Channavajhala 2005]; ATP + MEK2 -> ADP + phosphorylated MEK2 (substrate is a MAPKK) [Channavajhala 2005]; ATP + MKK6 -> ADP + phosphorylated MKK6 (substrate is a MAPKK) [Channavajhala 2005]; ATP + MKK7 -> ADP + phosphorylated MKK7 (substrate is a MAPKK) [Channavajhala 2005]; ATP + MKK3 -> ADP + phosphorylated MKK3 (a MAPKK) [Takeda 2003, Takahashi 2003]; ATP + MKK4 -> ADP + phosphorylated MKK4 (i.e. SEK1, a MAPKK) [Takeda 2003]; ATP + MKK6 -> ADP + phosphorylated MKK6 (a MAPKK) [Takeda 2003, Takahashi 2003]; ATP + MKK7 -> ADP + phosphorylated MKK7 (a MAPKK) [Takeda 2003]; ATP + ERK5 -> ADP + phosphorylated ERK5 (substrate of MEKK2 and MEKK3, no substrate of TAO2-1) [Xu 2004]; ATP + myelin basic protein -> ADP + phosphorylated myelin basic protein [Robitaille 2005]; ATP + ERK -> ADP + phosphorylated ERK [Du 2003, Symons 2006]; ATP + MEK -> ADP + phosphorylated MEK [Du 2003]; ATP + MKK4 -> ADP + phosphorylated MKK4 (a MAPKK) [Du 2003]; ATP + MKK3 -> ADP + phosphorylated MKK3 [Takekawa 2005, Bettinger 2007]; ATP + MKK4 -> ADP + phosphorylated MKK4 (substrate of MEKK1 mutant Q1254E and of MTK1 mutant E1372Q) [Takekawa 2005]; ATP + MKK6 -> ADP + phosphorylated MKK6 (phosphorylation in the activation loop, substrate of stress-activated MAPKKKs ASK1 and MTK1, no activity with MKK6 mutants E318P, F327D, I331D, and V328G, but reduced activity with MKK6 mutants V324G and V328A) [Takekawa 2005]; substrate specificities of MAPKKKs with wild-type and mutant MAPKKs, overview, no activity with MKK7 by MEKK1 mutant Q1254E, wild-type MTK1, and MTK1 mutant E1372Q, the enzyme docks at the DVD docking site of MAPKK, a stretch of about 20 amino acids immediately on the C-terminal side of the catalytic domain, MAPKK with mutated DVD docking sites are inhibitory for the MAPKKK, overview [Takekawa 2005]; ATP + MEK5 -> ADP + phosphorylated MEK5 (MEKK3 and MEK5 form a heterodimer via PB1-PB1 domain interaction, residues Lys 7 and Arg 5 play important roles in the interaction with MEK5 PB1, MEKK3 PB1 binds MEK5 PB1 tightly with a Kd of about 10-8 M) [Hu 2007]; MEKK1-induced MMP-1promoter-driven luciferase activity is largely dependent on a c/EBPbeta-NF-kappaB-like enhancer site at -2008 to -1972 bp [Faour 2006]
Substrates and products in Homo sapiens: ATP + ASK1 -> ADP + phosphorylated ASK1 (ASK2 activates ASK1 by direct phosphorylation) [Takeda 2007]; ATP + JNK -> ADP + phosphorylated JNK (activated by ASK2 in complex with ASK1) [Takeda 2007]; ATP + MKK4 -> ADP + phosphorylated MKK4 (activated by ASK2 in complex with ASK1) [Takeda 2007]; ATP + MKK6 -> ADP + phosphorylated MKK6 (activated by ASK2 in complex with ASK1) [Takeda 2007]; ATP + p38 -> ADP + phosphorylated p38 (activated by ASK2 in complex with ASK1) [Takeda 2007]; ATP + cdc42 -> ADP + phosphorylated cdc42 [Bettinger 2007]; ATP + MKK4 -> ADP + phosphorylated MKK4 [Bettinger 2007]; ATP + MKK6 -> ADP + phosphorylated MKK6 [Bettinger 2007]; ATP + Rac -> ADP + phosphorylated Rac [Bettinger 2007]; MEKK4 is a signaling protein of the p38 MAPK pathway [Bettinger 2007]; ATP + GSK3beta -> ADP + phosphorylated GSK3beta (regulates phosphorylation at serine 9) [Shi 2006]; ATP + JNK -> ADP + phosphorylated JNK (required for Wnt-mediated JNK activation in B cells) [Shi 2006]; ATP + JNK -> ADP + phosphorylated JNK [Symons 2006]; ATP + p38 -> ADP + phosphorylated p38 [Symons 2006]; ATP + tristetraprolin -> ADP + phosphorylated tristetraprolin (i.e. TTP, physical interaction of MEKK1 with TTP) [Schichl 2011]; RAF kinases exhibit high substrate selectivity, exclusively targeting the dual-specificity (Tyr/Thr) kinases MEK1/2 [Aramini 2015]
Cofactors in Homo sapiens: ATP [Zhou 2003, Jia 2005, Channavajhala 2005, Takeda 2003, Takahashi 2003, Calipel 2003, Xu 2004, Robitaille 2005, Fritz 2006, Du 2003, Takekawa 2005, Sun 2010, Schichl 2011, Kim 2016, Aramini 2015]
Metals and ions in Homo sapiens: Mg2+ [Zhou 2003, Jia 2005, Channavajhala 2005, Robitaille 2005, Fritz 2006, Du 2003]; Mn2+ (preferred divalent cation as ATP metal cofactor) [Jia 2005]; no or nearly no activity with Ni2+, Zn2+, Co2+, and Cu2+ [Jia 2005]; Mg2+ (required) [Schichl 2011, Kim 2016, Aramini 2015]; Zn2+ (2 Zn2+ are bound at region CR1) [Aramini 2015]
Activators (+) in Homo sapiens: TNF-alpha induces MEKK1 and Ras activation [Zhou 2003]; Ras (required for maximal activity in ERK and JNK phosphorylation/activation and for activation of AP-1 pathway) [Zhou 2003]; polymerization and phosphorylation activates the enzyme after dissociation of thioredoxin due to TNF-alpha treatment [Takeda 2003]; reactive oxygene species (the enzyme is oxidative stress-induced) [Takeda 2003]; TNF-alpha (treatment with TNF-alpha dissociates the inhibitor thioredoxin from the enzyme's N-terminus) [Takeda 2003]; MLTKalpha is activated by phosphorylation through PKNalpha [Takahashi 2003]; MEKK2 and MEKK3 are phosphorylated and thereby activated by kinase WNK1 [Xu 2004]; phosphorylation at Ser526 and Thr530 in the activation loop is required for MEKK3 activation, dephosphorylation is blocked by binding to protein 14-3-3 [Fritz 2006]; methylglyoxal (induces the PI3K/PKC/Raf-1-independent MEK/ERK signaling pathway by activation of MEKK1, accumulates in case of diabetes) [Du 2003]; no effect on enzyme activity by RAF-1 [Du 2003]; a functional DVD docking site of MAPKK substrates is absolutely required for activity [Takekawa 2005]; H2O2 (phosphorylation of ASK2 at Thr807 increases in response to H2O2 in cells co-expressing ASK2 and a ASK1 kinase-negative mutant, whereas singly expressed ASK2 does not respond to H2O2. ASK2 kinase-negative mutant co-expressed with ASK1 kinase-negative mutant is not phosphorylated at Thr807 irrespective of the H2O2 treatment) [Takeda 2007]; Gadd45alpha (causes an increase in the activation of both the p38 and JNK pathways, but not the ERK pathway, upregulates MEKK4s kinase activity to a lesser degree as compared to Gadd45beta or Gadd45gamma) [Bettinger 2007]; Gadd45beta (causes an increase in the activation of both the p38 and JNK pathways, but not the ERK pathway) [Bettinger 2007]; Gadd45gamma (causes an increase in the activation of both the p38 and JNK pathways, but not the ERK pathway) [Bettinger 2007]; RhoA L63, the active mutant of RhoA, dramatically stimulates the activity of endogenous MEKK1, whereas RhoA wild-type and RhoA N19, a dominant negative mutant of RhoA, show little activation effect [Chen 2006]; treatment of H1299-dnIkappaBalpha tumors with adenovirus-mediated overexpression of melanoma differentiation-associated gene-7 shows increased MEKK1 cleavage and activation of caspase-3, induces NF-kappaB expression in lung tumor cells in a time-dependent manner. NF-kappaB activation by overexpressed dnIkappaBalpha enhances the antitumor activity of melanoma differentiation-associated gene-7 [Oida 2007]
Activators (+) in Homo sapiens: Wnt3a (induces GCKR kinase activity. APC, Asef, and Rac are required for Wnt signaling to activate GCKR) [Shi 2006]; TGFbeta (TGFbeta-activated kinase 1) [Tan 2015]; Ras (the interaction of the two oncoproteins RAS and BRAF is absolutely required for activation of the MAPK pathway, binding structure analysis, detailed overview. Allosteric conformational changes upon RAS binding, propagated through the beta-sheet and alpha-helical core of the protein domain.Changes in BRAF RAS-binding domain (RBD) that accompany RAS binding provide a basis for allosteric regulation of BRAF structure and function, and suggest a mechanism by which RAS binding can signal domain rearrangements required for activation of BRAF kinase) [Aramini 2015]
Inhibitors (-) in Homo sapiens: EGTA (negative regulation of COT) [Jia 2005]; p105 (inhibition of COT activity, but binding of p105 increases the solubility and stability of COT) [Jia 2005]; hKSR-2 (i.e. human kinase suppressor of ras 2, selectively inhibits MEKK3-activated MAP kinase and NF-kappaB pathways in inflammation, selectively inhibits Cot, no inhibition of MEKK4, TAK1, and Ras-Raf) [Channavajhala 2005]; thioredoxin (the reduced form binds to the N-terminus) [Takeda 2003]; farnesylthiosalicylic acid (a Ras antagonist, inhibits the wild-type and V599E mutant enzyme in vivo and in vitro) [Calipel 2003]; U0126 (inhibits MEKK2/MEKK3-dependent ERK5 phosphorylation/activation in vitro and in vivo) [Xu 2004]; no inhibition by LY294002 or bisindolylmaleimide [Du 2003]; PD98059 [Du 2003]; MAPKK with mutated DVD docking sites are inhibitory for the MAPKKK, as well as synthetic DVD sequence oligopeptides of e.g. MKK6, in vitro and in vivo, overview [Takekawa 2005]; prostaglandin E2, wild-type p53 expression in the presence of prostaglandin E2, and p53S15E suppress steady-state levels of MEKK1-induced interstitial collagenase MMP-1 mRNA, effects nullified with co-transfection of p53 dnm or p53S15A. Prostaglandin E2, overexpression of p53wt with prostaglandin E2, or p53S15E abolish MEKK1-induced MMP-1 promoter luciferase activity [Faour 2006]; inhibitory function within the N-terminal domain [Bettinger 2007]; siRNA MEKK1-specific siRNA inhibits with adenovirus-mediated overexpression of melanoma differentiation-associated gene-7-mediated MEKK1 cleavage [Oida 2007]; sFRP-1 significantly impairs Wnt3a-conditioned-media-induced activation of GCKR [Shi 2006]; shRNA (silences GCKR expression) [Shi 2006]; BAY 43-9006 (c-Raf inhibitor, shows promising response rate in patients with primary renal cell carcinomas) [Cuevas 2007]; CEP-1347 (inhibits MLKs and is well tolerated in human trials, does not perform in trials for neurodegenerative disorders such as Parkinson´s disease) [Cuevas 2007]; RNAi [Symons 2006]; Protein phosphatase 2A (PP2A, dephosphorylates and inactivates MEKK3) [Sun 2010]; (E)-N-(4-((4-ethylpiperazin-1-yl)methyl)-3-(trifluoromethyl)-phenyl)-3-(2-(4-methoxy-1H-pyrrolo[2,3-b]pyridin-5-yl)vinyl)-4-methylbenzamide (88,5% inhibition of TAK1 at 500 nM) [Tan 2015]; 2-amino-1-{4-[(4-ethylpiperazin-1-yl)methyl]-3-(trifluoromethyl)phenyl}-2-[4-methyl-3-(1H-pyrrolo[2,3-b]pyridin-4-yloxy)phenyl]ethanone [Tan 2015]; 3-((1H-pyrrolo[2,3-b]pyridin-4-yl)oxy)-N-(4-((4-ethylpiperazin-1-yl)methyl)-3-(trifluoromethyl)phenyl)-4-methylbenzamide (a type II inhibitor, 97.1% inhibition of TAK1 at 500 nM) [Tan 2015]
Inhibitors (-) in Homo sapiens: 3-[(6,7-dimethoxyquinazolin-4-yl)oxy]-N-{4-[(4-ethylpiperazin-1-yl)methyl]-3-(trifluoromethyl)phenyl}-4-methylbenzamide (83.7% inhibition of TAK1 at 0.001 mM) [Tan 2015]; 4-methyl-3-{[6-(methylamino)pyrimidin-4-yl]oxy}-N-[3-(4-methyl-1H-imidazol-1-yl)-5-(trifluoromethyl)phenyl]benzamide (selectivity analysis with diverse enzymes, overview. 29.3% Inhibition of TAK1 at 0.001 mM) [Tan 2015]; 4-methyl-3-{[6-(methylamino)pyrimidin-4-yl]oxy}-N-[3-(4-methylpiperazin-1-yl)-5-(trifluoromethyl)phenyl]benzamide (selectivity analysis with diverse enzymes, overview. 7.0% Inhibition of TAK1 at 0.001 mM) [Tan 2015]; 4-methyl-N-[3-(4-methyl-1H-imidazol-1-yl)-5-(trifluoromethyl)phenyl]-3-(1H-pyrrolo[2,3-b]pyridin-4-yloxy)benzamide [Tan 2015]; 4-methyl-N-[3-(4-methyl-1H-imidazol-1-yl)-5-(trifluoromethyl)phenyl]-3-[2-(1H-pyrrolo[2,3-b]pyridin-4-yl)ethyl]benzamide [Tan 2015]; 4-methyl-N-[3-(4-methylpiperazin-1-yl)-5-(trifluoromethyl)phenyl]-3-(7H-pyrrolo[2,3-d]pyrimidin-4-yloxy)benzamide (29.3% inhibition of TAK1 at 0.001 mM) [Tan 2015]; 4-methyl-N-{4-[(1-methylpiperidin-4-yl)oxy]-3-(trifluoromethyl)phenyl}-3-[(E)-2-(1H-pyrrolo[2,3-b]pyridin-4-yl)ethenyl]benzamide [Tan 2015]; 4-[(4-ethylpiperazin-1-yl)methyl]-N-{3-[2-(1H-pyrrolo[2,3-b]pyridin-4-yl)ethyl]phenyl}-3-(trifluoromethyl)benzamide [Tan 2015]; 4-[5-({4-[(4-ethylpiperazin-1-yl)methyl]-3-(trifluoromethyl)phenyl}carbamoyl)-2-methylphenoxy]-N-methylpyridine-2-carboxamide [Tan 2015]; BIRB796 [Tan 2015]; imatinib [Tan 2015]; discovery of type II inhibitors of TGFbeta-activated kinase 1 (TAK1), a series of 4-substituted 1H-pyrrolo[2,3-b]pyridines exhibit potent inhibitory activity against mitogen-activated protein kinase TAK1 (MAP3K7), overview. Identification of potent dual TAK1 and MAP4K2 inhibitors such as 1 (NG25) and 2 as well as MAP4K2 selective inhibitors such as 16 and 17. The activation loop of TAK1 assumes the DFG-out conformation characteristic of type II inhibitors. Inhibitor binding structure analysis, docking using the enzyme crystal structure, overview [Tan 2015]; N-[3-(2-cyanopropan-2-yl)phenyl]-4-methyl-3-[(E)-2-(1H-pyrrolo[2,3-b]pyridin-4-yl)ethenyl]benzamide [Tan 2015]; N-[3-(2-cyanopropan-2-yl)phenyl]-4-methyl-3-[2-(1H-pyrrolo[2,3-b]pyridin-4-yl)ethyl]benzamide [Tan 2015]; N-[4-{[3-(dimethylamino)pyrrolidin-1-yl]methyl}-3-(trifluoromethyl)phenyl]-4-methyl-3-[(E)-2-(1H-pyrrolo[2,3-b]pyridin-4-yl)ethenyl]benzamide [Tan 2015]; N-{4-[(4-ethylpiperazin-1-yl)methyl]-3-(trifluoromethyl)phenyl}-3-(1H-pyrrolo[2,3-b]pyridin-4-yloxy)benzamide (75.6% inhibition of TAK1 at 0.001 mM) [Tan 2015]
Inhibitors (-) in Homo sapiens: N-{4-[(4-ethylpiperazin-1-yl)methyl]-3-(trifluoromethyl)phenyl}-3-[(E)-2-(1H-pyrrolo[2,3-b]pyridin-4-yl)ethenyl]benzamide [Tan 2015]; N-{4-[(4-ethylpiperazin-1-yl)methyl]-3-(trifluoromethyl)phenyl}-3-[2-(1H-pyrrolo[2,3-b]pyridin-4-yl)ethyl]benzamide [Tan 2015]; N-{4-[(4-ethylpiperazin-1-yl)methyl]-3-(trifluoromethyl)phenyl}-4-methyl-3-(1H-pyrazolo[3,4-d]pyrimidin-4-yloxy)benzamide (77.7% inhibition of TAK1 at 0.001 mM; 86.5% inhibition of TAK1 at 0.001 mM) [Tan 2015]; N-{4-[(4-ethylpiperazin-1-yl)methyl]-3-(trifluoromethyl)phenyl}-4-methyl-3-(1H-pyrrolo[2,3-b]pyridin-4-ylmethoxy)benzamide (59.6% inhibition of TAK1 at 0.001 mM) [Tan 2015]; N-{4-[(4-ethylpiperazin-1-yl)methyl]-3-(trifluoromethyl)phenyl}-4-methyl-3-[(2-methyl-1H-pyrrolo[2,3-b]pyridin-4-yl)oxy]benzamide (57.7% inhibition of TAK1 at 0.001 mM) [Tan 2015]; N-{4-[(4-ethylpiperazin-1-yl)methyl]-3-(trifluoromethyl)phenyl}-4-methyl-3-[2-(1H-pyrrolo[2,3-b]pyridin-4-yl)ethyl]benzamide (74.3% inhibition of TAK1 at 0.001 mM) [Tan 2015]; N-{4-[(4-ethylpiperazin-1-yl)methyl]-3-(trifluoromethyl)phenyl}-4-methyl-3-{[2-(methylamino)pyrimidin-4-yl]oxy}benzamide (77.7% inhibition of TAK1 at 0.001 mM) [Tan 2015]; N-{4-[(4-ethylpiperazin-1-yl)methyl]-3-(trifluoromethyl)phenyl}-4-methyl-3-{[6-(methylamino)pyrimidin-4-yl]oxy}benzamide (78.5% inhibition of TAK1 at 0.001 mM) [Tan 2015]; N-{4-[(4-ethylpiperazin-1-yl)methyl]phenyl}-4-methyl-3-[(E)-2-(1H-pyrrolo[2,3-b]pyridin-4-yl)ethenyl]benzamide [Tan 2015]; nilotinib [Tan 2015]; sorafenib [Tan 2015]; 14-3-3 (the binding site is on the CR2 domain of the enzyme) [Aramini 2015]; RAF kinases are inhibited by autoinhibitory domains, which precludes dimerization of the kinase domain and renders the enzyme inactive [Aramini 2015]
KM in Homo sapiens: 0.00016 mM for MEK (recombinant COT30-467/p105DELTAN, pH 7.5, 22°C, with 5 mM Mn2+) [Jia 2005]; 0.00019 mM for MEK (recombinant COT30-397, pH 7.5, 22°C, with 5 mM Mn2+) [Jia 2005]; 0.0003 mM for MEK (recombinant COT30-397/p105DELTAN, pH 7.5, 22°C, with 10 mM Mg2+) [Jia 2005]; 0.0003 mM for MEK (recombinant COT30-397/p105DELTAN, pH 7.5, 22°C, with 5 mM Mn2+) [Jia 2005]; 0.00031 mM for MEK (recombinant COT30-467/p105DELTAN, pH 7.5, 22°C, with 10 mM Mg2+) [Jia 2005]; 0.00036 mM for MEK (recombinant COT30-397, pH 7.5, 22°C, with 10 mM Mg2+) [Jia 2005]; 0.02 mM for ATP (recombinant COT30-397, pH 7.5, 22°C, with 5 mM Mn2+) [Jia 2005]; 0.03 mM for ATP (recombinant COT30-397/p105DELTAN and recombinant COT30-467/p105DELTAN, pH 7.5, 22°C, with 5 mM Mn2+) [Jia 2005]; 0.31 mM for ATP (recombinant COT30-397/p105DELTAN, pH 7.5, 22°C, with 10 mM Mg2+) [Jia 2005]; 0.39 mM for ATP (recombinant COT30-397, pH 7.5, 22°C, with 10 mM Mn2+) [Jia 2005]; 0.394 mM for ATP (recombinant COT30-467/p105DELTAN, pH 7.5, 22°C, with 10 mM Mg2+) [Jia 2005]
kcat in Homo sapiens: 0.005 s-1 for ATP (recombinant COT30-467/p105DELTAN, pH 7.5, 22°C, with 10 mM Mg2+) [Jia 2005]; 0.005 s-1 for MEK (recombinant COT30-467/p105DELTAN, pH 7.5, 22°C, with 10 mM Mg2+) [Jia 2005]; 0.006 s-1 for ATP (recombinant COT30-467/p105DELTAN, pH 7.5, 22°C, with 5 mM Mn2+) [Jia 2005]; 0.006 s-1 for MEK (recombinant COT30-467/p105DELTAN, pH 7.5, 22°C, with 5 mM Mn2+) [Jia 2005]; 0.0328 s-1 for ATP (recombinant COT30-397/p105DELTAN, pH 7.5, 22°C, with 10 mM Mg2+) [Jia 2005]; 0.0328 s-1 for MEK (recombinant COT30-397/p105DELTAN, pH 7.5, 22°C, with 10 mM Mg2+) [Jia 2005]; 0.033 s-1 for ATP (recombinant COT30-397/p105DELTAN, pH 7.5, 22°C, with 5 mM Mn2+) [Jia 2005]; 0.033 s-1 for MEK (recombinant COT30-397/p105DELTAN, pH 7.5, 22°C, with 5 mM Mn2+) [Jia 2005]; 0.245 s-1 for MEK (recombinant COT30-397, pH 7.5, 22°C, with 10 mM Mg2+) [Jia 2005]; 0.245 s-1 for ATP (recombinant COT30-397, pH 7.5, 22°C, with 10 mM Mn2+) [Jia 2005]; 0.26 s-1 for ATP (recombinant COT30-397, pH 7.5, 22°C, with 5 mM Mn2+) [Jia 2005]; 0.26 s-1 for MEK (recombinant COT30-397, pH 7.5, 22°C, with 5 mM Mn2+) [Jia 2005]
Function in Homo sapiens: physiological function (MEKK3 is a central intermediate signaling component in lysophosphatidic acid-induced activation of the nuclear factor-kappa B) [Sun 2010]; malfunction (mutation of either MEKK1 or TRAF2 impairs TTP ubiquitination, whereas mutation of both completely abolishes TTP ubiquitination) [Schichl 2011]; metabolism (MEKK1 but not p38alpha abrogates TTP-mediated down-regulation of NF-kappaB activity. MEKK1-mediated N-terminal TTP phosphorylation is prerequisite for nondegradative TTP ubiquitination of its zinc finger. TTP is involved in TNFalpha-induced phosphorylation of JNK) [Schichl 2011]; MEKK1 has a kinase domain at its C-terminus, and a PHD domain at its N-terminus responsible for its E3 ligase activity. The PHD domain of MEKK1 mediates not only its Lys63-linked autoubiquitination, leading to a stabilized interaction with other proteins, but also ERK1/2 polyubiquitination and degradation in response to stress stimuli [Schichl 2011]; physiological function (the mitogen-activated protein kinase kinase kinase MEKK1 acts as a tristetraprolin (TTP) kinase that, together with the TNF receptor-associated factor 2 (TRAF2), constitutes not only a main determinate of the NF-kappaB-JNK cross-talk but also facilitates TTP hypermodification: MEKK1 triggers TTP phosphorylation as prerequisite for its Lys63-linked, TRAF2-mediated ubiquitination. Consequently, TTP no longer affects NF-kappaB activity but promotes the activation of JNK. MEKK1 can counteract TTP inhibition of p65-induced NF-kappaB promoter activity) [Schichl 2011]; malfunction (on mutating either of the four crucial hydrophobic residues (Leu7, Ile10, Leu14, and Leu17) to charged Asp or substituting the conserved Asp13 to Ala in MEKK3, the binding between CCM2ct and MEKK3nt is completely abolished. Mutation of the nonconserved Glu3 of MEKK3 to Ala induced only 2fold reduction of the binding affinity between CCM2ct and MEKK3nt) [Wang 2015]; structural insights into the molecular recognition between cerebral cavernous malformation 2 (CCM2) and mitogen-activated protein kinase kinase kinase 3 (MEKK3): CCM2 functions as an adaptor protein that mediates the activation of MEKK3 signaling in response to osmotic stress, or negatively regulates MEKK3 signaling, which is important for normal cardiovascular development. CCM2ct assembles into a global six-helix domain by intramolecular interaction, CCM2ct intramolecular interaction is weak. The N-terminal amphiphilic helix of MEKK3 (MEKK3-n_helix) as the essential structural element for CCM2ct binding, CCM2ct directly interacts with MEKK3 N-terminal helix. The binding of CCM2ct to MEKK3-n_helix resembles CCM2ct intramolecular interaction, surface plasmon resonance, analysis, overview. Determinative roles of MEKK3 residues Leu7, Ile10, Leu14, and Leu17 and auxiliary role for residue Glu3 in CCM2ct-MEKK3 recognition by mutational analysis. The resulting CCM2-MEKK3 interaction builds a molecular platform for regulating MEKK3 signaling [Wang 2015]
Function in Homo sapiens: physiological function (cerebral cavernous malformation 2 (CCM2) functions as an adaptor protein implicated in various biological processes. By interacting with the mitogen-activated protein kinase MEKK3, CCM2 either mediates the activation of MEKK3 signaling in response to osmotic stress or negatively regulates MEKK3 signaling, which is important for normal cardiovascular development) [Wang 2015]; malfunction (silencing MLK4 suppresses self-renewal, motility, tumorigenesis, and radioresistance of mesenchymal glioma stem cells via a loss of the mesenchymal signature. Silencing MLK4 inhibits de novo and acquired (radiation-induced) mesenchymal glioma stem cells both in vitro and in vivo. Silencing MLK4 attenuates mesenchymal identity in glioma stem cells. Depletion of MLK4 attenuates a set of mesenchymal glioma stem cell phenotypes) [Kim 2016]; physiological function (MLK4 activates NF-kB signaling by direct phosphorylation of IKKalpha. MLK4 binds and phosphorylates the NF-kappaB regulator IKKa, leading to activation of NF-kappaB signaling in glioma stem cells. MLK4 expression is inversely correlated with patient prognosis in mesenchymal gliomas, but not proneural high-grade glioblastomas. MLK4 is an upstream regulator of NF-kappaB signaling and a potential molecular target for the mesenchymal subtype of glioblastomas. IKKalpha is a direct molecular target of MLK4 that drives the NF-kappaB pathway activation, thereby promoting mesenchymal transdifferentiation of glioma stem cells. MLK4 promotes radioresistance in glioblastoma. MLK4 is the only gene that is required for survival of mesenchymal, but not proneural, glioma spheres) [Kim 2016]; evolution (the enzyme belongs to the RAF (rapidly accelerated fibrosarcoma) kinase family) [Aramini 2015]; metabolism (the interaction of the two oncoproteins RAS and BRAF is absolutely required for activation of the MAPK pathway, binding structure analysis, overview) [Aramini 2015]; NMR structure analysis of RAS-binding domain (RBD) from human B-RAF kinase, and analysis of the complex between B-RAF RBD and the GppNHp bound form of HRAS in solution, overview. B-Raf CR1 region is composed of a RAS-binding domain (RBD) immediately followed by a cysteine-rich domain, which can bind two zinc ions. CR1 interacts with RAS and membrane phospholipids. Region CR2 is a serine/threonine-rich domain containing a 14-3-3 binding site, and region CR3 features the kinase domain. RAS and BRAF binding structure analysis, detailed overview. Allosteric conformational changes upon RAS binding, propagated through the beta-sheet and alpha-helical core of the protein domain [Aramini 2015]
Function in Homo sapiens: physiological function (RAF kinases exhibit high substrate selectivity, exclusively targeting the dual-specificity (Tyr/Thr) kinases MEK1/2. Regulation of RAF kinases is extremely complex and strictly controlled by several factors and events, including protein-protein interactions, phosphorylation/dephosphorylation at numerous sites, and oligomerization state) [Aramini 2015]

References:
[Wang 1998] Wang, X.S.; Diener, K.; Tan, T.H.; Yao, Z. MAPKKK6, a novel mitogen-activated protein kinase kinase kinase, that associates with MAPKKK5 (1998), Biochem. Biophys. Res. Commun., 253, 33-37.
[Zhou 2003] Zhou, L.; Tan, A.; Iasvovskaia, S.; Li, J.; Lin, A.; Hershenson, M.B. Ras and mitogen-activated protein kinase kinase kinase-1 coregulate activator protein-1- and nuclear factor-kappaB-mediated gene expression in airway epithelial cells (2003), Am. J. Respir. Cell Mol. Biol., 28, 762-769.
[Jia 2005] Jia, Y.; Quinn, C.M.; Bump, N.J.; Clark, K.M.; Clabbers, A.; Hardman, J.; Gagnon, A.; Kamens, J.; Tomlinson, M.J.; Wishart, N.; Allen, H. Purification and kinetic characterization of recombinant human mitogen-activated protein kinase kinase kinase COT and the complexes with its cellular partner NF-kappa B1 p105 (2005), Arch. Biochem. Biophys., 441, 64-74.
[Channavajhala 2005] Channavajhala, P.L.; Rao, V.R.; Spaulding, V.; Lin, L.L.; Zhang, Y.G. hKSR-2 inhibits MEKK3-activated MAP kinase and NF-kappaB pathways in inflammation (2005), Biochem. Biophys. Res. Commun., 334, 1214-1218.
[Takeda 2003] Takeda, K.; Matsuzawa, A.; Nishitoh, H.; Ichijo, H. Roles of MAPKKK ASK1 in stress-induced cell death (2003), Cell Struct. Funct., 28, 23-29.
[Takahashi 2003] Takahashi, M.; Gotoh, Y.; Isagawa, T.; Nishimura, T.; Goyama, E.; Kim, H.S.; Mukai, H.; Ono, Y. Regulation of a mitogen-activated protein kinase kinase kinase, MLTK by PKN (2003), J. Biochem., 133, 181-187.
[Calipel 2003] Calipel, A.; Lefevre, G.; Pouponnot, C.; Mouriaux, F.; Eychene, A.; Mascarelli, F. Mutation of B-Raf in human choroidal melanoma cells mediates cell proliferation and transformation through the MEK/ERK Pathway (2003), J. Biol. Chem., 278, 42409-42418.
[Samanta 2004] Samanta, A.K.; Huang, H.J.; Bast, R.C., Jr.; Liao, W.S. Overexpression of MEKK3 confers resistance to apoptosis through activation of NFkappaB (2004), J. Biol. Chem., 279, 7576-7583.
[Xu 2004] Xu, B.E.; Stippec, S.; Lenertz, L.; Lee, B.H.; Zhang, W.; Lee, Y.K.; Cobb, M.H. WNK1 activates ERK5 by an MEKK2/3-dependent mechanism (2004), J. Biol. Chem., 279, 7826-7831.
[Robitaille 2005] Robitaille, H.; Proulx, R.; Robitaille, K.; Blouin, R.; Germain, L. The mitogen-activated protein kinase kinase kinase dual leucine zipper-bearing kinase (DLK) acts as a key regulator of keratinocyte terminal differentiation (2005), J. Biol. Chem., 280, 12732-12741.
[Fritz 2006] Fritz, A.; Brayer, K.J.; McCormick, N.; Adams, D.G.; Wadzinski, B.E.; Vaillancourt, R.R. Phosphorylation of serine 526 is required for MEKK3 activity and association with 14-3-3 blocks dephosphorylation (2006), J. Biol. Chem., 281, 6236-6245.
[Du 2003] Du, J.; Cai, S.; Suzuki, H.; Akhand, A.A.; Ma, X.; Takagi, Y.; Miyata, T.; Nakashima, I.; Nagase, F. Involvement of MEKK1/ERK/p21Waf1/Cip1 signal transduction pathway in inhibition of IGF-I-mediated cell growth response by methylglyoxal (2003), J. Cell. Biochem., 88, 1235-1246.
[Takekawa 2005] Takekawa, M.; Tatebayashi, K.; Saito, H. Conserved docking site is essential for activation of mammalian MAP kinase kinases by specific MAP kinase kinase kinases (2005), Mol. Cell, 18, 295-306.
[Hu 2007] Hu, Q.; Shen, W.; Huang, H.; Liu, J.; Zhang, J.; Huang, X.; Wu, J.; Shi, Y. Insight into the binding properties of MEKK3 PB1 to MEK5 PB1 from its solution structure (2007), Biochemistry, 46, 13478-13489.
[Faour 2006] Faour, W.H.; He, Q.; Mancini, A.; Jovanovic, D.; Antoniou, J.; Di Battista, J.A. Prostaglandin E2 stimulates p53 transactivational activity through specific serine 15 phosphorylation in human synovial fibroblasts. Role in suppression of c/EBP/NF-kappaB-mediated MEKK1-induced MMP-1 expression (2006), J. Biol. Chem., 281, 19849-19860.
[Takeda 2007] Takeda, K.; Shimozono, R.; Noguchi, T.; Umeda, T.; Morimoto, Y.; Naguro, I.; Tobiume, K.; Saitoh, M.; Matsuzawa, A.; Ichijo, H. Apoptosis signal-regulating kinase (ASK) 2 functions as a mitogen-activated protein kinase kinase kinase in a heteromeric complex with ASK1 (2007), J. Biol. Chem., 282, 7522-7531.
[Bettinger 2007] Bettinger, B.T.; Amberg, D.C. The MEK kinases MEKK4/Ssk2p facilitate complexity in the stress signaling responses of diverse systems (2007), J. Cell. Biochem., 101, 34-43.
[Chen 2006] Chen, Z.; Cobb, M.H. Activation of MEKK1 by Rho GTPases (2006), Methods Enzymol., 406, 468-478.
[Oida 2007] Oida, Y.; Gopalan, B.; Miyahara, R.; Branch, C.D.; Chiao, P.; Chada, S.; Ramesh, R. Inhibition of nuclear factor-kappaB augments antitumor activity of adenovirus-mediated melanoma differentiation-associated gene-7 against lung cancer cells via mitogen-activated protein kinase kinase kinase 1 activation (2007), Mol. Cancer Ther., 6, 1440-1449.
[Shi 2006] Shi, C.S.; Huang, N.N.; Harrison, K.; Han, S.B.; Kehrl, J.H. The mitogen-activated protein kinase kinase kinase kinase GCKR positively regulates canonical and noncanonical Wnt signaling in B lymphocytes (2006), Mol. Cell. Biol., 26, 6511-6521.
[Cuevas 2007] Cuevas, B.D.; Abell, A.N.; Johnson, G.L. Role of mitogen-activated protein kinase kinase kinases in signal integration (2007), Oncogene, 26, 3159-3171.
[Symons 2006] Symons, A.; Beinke, S.; Ley, S.C. MAP kinase kinase kinases and innate immunity (2006), Trends Immunol., 27, 40-48.
[Sun 2010] Sun, W.; Wang, H.; Zhao, X.; Yu, Y.; Fan, Y.; Wang, H.; Wang, X.; Lu, X.; Zhang, G.; Fu, S.; Yang, J. Protein phosphatase 2A acts as a mitogen-activated protein kinase kinase kinase 3 (MEKK3) phosphatase to inhibit lysophosphatidic acid-induced IkappaB kinase beta /nuclear factor-kappaB activation (2010), J. Biol. Chem., 285, 21341-21348.
[Schichl 2011] Schichl, Y.M.; Resch, U.; Lemberger, C.E.; Stichlberger, D.; de Martin, R. Novel phosphorylation-dependent ubiquitination of tristetraprolin by mitogen-activated protein kinase/extracellular signal-regulated kinase kinase kinase 1 (MEKK1) and tumor necrosis factor receptor-associated factor 2 (TRAF2) (2011), J. Biol. Chem., 286, 38466-38477.
[Tan 2015] Tan, L.; Nomanbhoy, T.; Gurbani, D.; Patricelli, M.; Hunter, J.; Geng, J.; Herhaus, L.; Zhang, J.; Pauls, E.; Ham, Y.; Choi, H.G.; Xie, T.; Deng, X.; Buhrlage, S.J.; Sim, T.; Cohen, P.; Sapkota, G.; Westover, K.D.; Gray, N.S. Discovery of type II inhibitors of TGFbeta-activated kinase 1 (TAK1) and mitogen-activated protein kinase kinase kinase kinase 2 (MAP4K2) (2015), J. Med. Chem., 58, 183-196.
[Wang 2015] Wang, X.; Hou, Y.; Deng, K.; Zhang, Y.; Wang, D.C.; Ding, J. Structural insights into the molecular recognition between cerebral cavernous malformation 2 and mitogen-activated protein kinase kinase kinase 3 (2015), Structure, 23, 1087-1096.
[Kim 2016] Kim, S.; Ezhilarasan, R.; Phillips, E.; Gallego-Perez, D.; Sparks, A.; Taylor, D.; Ladner, K.; Furuta, T.; Sabit, H.; Chhipa, R.; Cho, J.; Mohyeldin, A.; Beck, S.; Kurozumi, K.; Kuroiwa, T.; Iwata, R.; Asai, A.; Kim, J.; Sulman, E.; Cheng, S.; Lee, L. Serine/threonine kinase MLK4 determines mesenchymal identity in glioma stem cells in an NF-kappaB-dependent manner (2016), Cancer Cell, 29, 201-213 .
[Aramini 2015] Aramini, J.; Vorobiev, S.; Tuberty, L.; Janjua, H.; Campbell, E.; Seetharaman, J.; Su, M.; Huang, Y.; Acton, T.; Xiao, R.; Tong, L.; Montelione, G. The RAS-binding domain of human BRAF protein serine/threonine kinase exhibits allosteric conformational changes upon binding HRAS (2015), Structure, 23, 1382-1393 .